Drug: Beclomethasone dipropionate monohydrate
KEGG drug D11572
Also called: Beconase aq (TN)

[Properties]
- Formula: C28H37ClO7. H2O
- Exact mass: 538.2333
- Mol weight: 539.05

[Efficacy]
- Anti-inflammatory, Glucocorticoid receptor agonist

[Diseases]
- Allergic rhinitis

[Targets]
- NR3C1 (GR)

[Pathways of the targets]
- Neuroactive ligand-receptor interaction (hsa04080)

[Metabolism]
- Enzyme: CYP3A4

[Class]
- Anti-inflammatory
- DG01955  Corticosteroid
- DG02068  Glucocorticoid
- Metabolizing enzyme substrate
- DG01633  CYP3A/CYP3A4 substrate
- DG02913  CYP3A4 substrate

[Classification]
- Anatomical Therapeutic Chemical (ATC) classification > A ALIMENTARY TRACT AND METABOLISM > A07 ANTIDIARRHEALS, INTESTINAL ANTIINFLAMMATORY/ANTIINFECTIVE AGENTS > A07E INTESTINAL ANTIINFLAMMATORY AGENTS > A07EA Corticosteroids acting locally > A07EA07 Beclometasone
- Anatomical Therapeutic Chemical (ATC) classification > D DERMATOLOGICALS > D07 CORTICOSTEROIDS, DERMATOLOGICAL PREPARATIONS > D07A CORTICOSTEROIDS, PLAIN > D07AC Corticosteroids, potent (group III) > D07AC15 Beclometasone
- Anatomical Therapeutic Chemical (ATC) classification > R RESPIRATORY SYSTEM > R01 NASAL PREPARATIONS > R01A DECONGESTANTS AND OTHER NASAL PREPARATIONS FOR TOPICAL USE > R01AD Corticosteroids > R01AD01 Beclometasone
- Anatomical Therapeutic Chemical (ATC) classification > R RESPIRATORY SYSTEM > R03 DRUGS FOR OBSTRUCTIVE AIRWAY DISEASES > R03B OTHER DRUGS FOR OBSTRUCTIVE AIRWAY DISEASES, INHALANTS > R03BA Glucocorticoids > R03BA01 Beclometasone
- Drug groups > Anti-inflammatory > DG01955  Corticosteroid > DG02068  Glucocorticoid > DG00097  Beclometasone
- Drug groups > Metabolizing enzyme substrate > DG01633  CYP3A/CYP3A4 substrate > DG02913  CYP3A4 substrate
- Target-based classification of drugs > Nuclear receptors > Estrogen like receptors > 3-Ketosteroid receptor > NR3C1 (GR)
- Drug metabolizing enzymes and transporters [br08309.html] > Drug metabolizing enzymes

[Comment]
- ATC code: A07EA07 D07AC15 R01AD01 R03BA01
- Chemical structure group: DG00097
- Product (DG00097): D00689<JP/US>

[Cross-references]
- CAS: 77011-63-3
- PubChem: 384585547
